MNXR195519: Nitrate reductase (Menaquinol-8) (periplasm)

Reaction: nitrite [side 1] + menaquinone-8 [side 2] + H2O [side 1] = menaquinol-8 [side 2] + nitrate [side 1]
Mass and charge balanced. Transport between compartments.
Compounds:
- nitrite (MNXM107; chebi:16301), NO2, charge -1, SMILES O=N[O-]
- menaquinone-8 (MNXM1370054; chebi:44027), C51H72O2, charge 0, SMILES CC(C)=CCC/C(C)=C/CC/C(C)=C/CC/C(C)=C/CC/C(C)=C/CC/C(C)=C/CC/C(C)=C/CC/C(C)=C/CC1=C(C)C(=O)C2=C(C=CC=C2)C1=O
- H2O (WATER; mnx:WATER), H2O, charge 0, SMILES [H]O[H]
- menaquinol-8 (MNXM1368770; chebi:61684), C51H74O2, charge 0, SMILES CC(C)=CCC/C(C)=C/CC/C(C)=C/CC/C(C)=C/CC/C(C)=C/CC/C(C)=C/CC/C(C)=C/CC/C(C)=C/CC1=C(C)C(O)=C2C=CC=CC2=C1O
- nitrate (MNXM732398; chebi:17632), NO3, charge -1, SMILES O=[N+]([O-])[O-]
EC numbers: 1.7.99.4 (Transferred entry: 1.7.1.1, 1.7.1.2, 1.7.1.3, 1.7.5.1, 1.7.7.2 and 1.9.6.1)

The same reaction in each source database:
- ModelSEED rxn09002 (Nitrate reductase (Menaquinol-8) (periplasm); NO3R2bpp; Nitrate reductase (Menaquinol-8)): H+ [inside] + Nitrate [inside] + Menaquinol 8 [outside] = H2O [inside] + Nitrite [inside] + Menaquinone 8 [outside]
- ModelSEED rxn30502 (Nitrate reductase (Menaquinol-8); NO3R2e): H+ [inside] + Nitrate [inside] + Menaquinol 8 [outside] = H2O [inside] + Nitrite [inside] + Menaquinone 8 [outside]
- VMH NO3rPmq: Menaquinol 8 [cytosol] + Nitrate [extracellular] => Water [extracellular] + Menaquinone 8 [cytosol] + Nitrite [extracellular]
- VMH NO3rPmqpp: Menaquinol 8 [cytosol] + Nitrate [periplasm] => Water [periplasm] + Menaquinone 8 [cytosol] + Nitrite [periplasm]
